Spink2 (MGI:MGI:1917232)
GO-CAM causal activity model. Organism: Mus musculus.

Annotated activities:
- Spink2 acts causally upstream of or within seminiferous tubule development [mutant phenotype: PMID 21705336]
- Spink2 acts causally upstream of or within positive regulation of apoptotic process [direct assay: PMID 24699552]
- Spink2 acts causally upstream of or within male gonad development [mutant phenotype: PMID 21705336]
- Spink2 acts causally upstream of or within negative regulation of serine-type endopeptidase activity [direct assay: PMID 21705336]
- Spink2 acts causally upstream of or within male germ cell proliferation [mutant phenotype: PMID 21705336]
- Spink2 acts causally upstream of or within spermatid development [mutant phenotype: PMID 21705336]
- Spink2 acts causally upstream of or within spermatogenesis [mutant phenotype: PMID 21705336]
- Spink2 acts causally upstream of or within fertilization [mutant phenotype: PMID 21705336]
- Spink2 has protein binding; input Spag6l [physical interaction: PMID 31146259]
Other statements:
- Spink2 (located in acrosomal vesicle (part of spermatid)) [direct assay: PMID 31146259]
- Spink2 (located in acrosomal vesicle) [direct assay: PMID 21705336]
- Spink2 (located in cytoplasm (part of spermatid)) [direct assay: PMID 21705336]
- Spink2 (located in neuron projection (part of retinal ganglion cell)) [direct assay: PMID 24699552]